Organisms with evidence: Perilla frutescens, Gentiana triflora
Source: PlantCyc 17.0

Reactions in order:
1. UDP-α-D-glucose + delphinidin-3-O-β-D-glucoside => delphinidin 3,5-di-O-β-D-glucoside + UDP (EC 2.4.1.298)
   enzyme: anthocyanin 5-O-glucosyltransferase [Perilla frutescens], encoded by PF3R4; inhibited by p-chloromercuribenzoate
   enzyme: delphinidin 5-O-glucosyltrtansferase [Gentiana triflora], encoded by 5GT7; evidence: PMID 18375606. Note: The activity of an anthocyanidin 5-O-glucosyltransferase was detected in crude petal protein extracts from Gentiana triflora converting anthocyanidin 3-O-glucoside into anthocyanidin 3,5-diglucoside. Using degenerate primers of 5-O-glucosyltransferases of other plant species the cDNA encoding the anthocyanidin 5-O-glucosyltransferase (5GT7) was cloned from petals of Gentiana triflora. The highest activity of the unpurified anthocyanidin 5-O-glucosyltransferase and the highest expression of the 5GT7 coincided and was found in the flower developmental stage 3 (anthesis). The Gentiana cDNA was recombinant expressed in Escherichia coli as a maltose-binding protein (MBP) and biochemically characterized. The 5GT7 accepted delphinidin-3-O-β-D-glucoside (100% relative activity) as the best substrate forming delphinidin 3,5-di-O-β-D-glucoside but catalyzed also the 5-O-glucosylation of cyanidin-3-O-β-D-glucoside (66% relative activity) and pelargonidin-3-O-β-D-glucoside (45% relative activity) indicating of being able to form gentiocyanin as found in other Gentiana species. The in vivo activity of 5GT7 was confirmed after transferring the gene into tobacco accumulating typically cyanidin-3-O-rutinoside. The transgenic tobacco was able to produce the 5-O-glucosylated cyanidin-3-O-rutinoside-5-O-β-D-glucoside normally not found in this plant and, as a result, displayed a slightly deeper pink color than the wild type.
2. delphinidin 3,5-di-O-β-D-glucoside + (E)-caffeoyl-CoA => delphinidin 3-O-glucosyl-5-O-caffeoylglucoside + coenzyme A (EC 2.3.1.153)
   enzyme: anthocyanin 5-aromatic acyltransferase [Gentiana triflora], encoded by pGAT4; activated by Mn2+, Zn2+; inhibited by p-chloromercuribenzoate; evidence: PMID 9881162, 9363752. Note: The cDNA encoding the 5-aromatic acyltransferase (5-AT) has been isolated from petals of Gentiana triflora. The 5-AT attaches aromatic acyl residues such as caffeic acid and p-coumaric acid to the anthocyanin 5-O-glucoside. The molecular function of the enzyme was confirmed by heterologous expression in both E. coli and yeast. The enzyme was purified to homogeneity and characterized biochemically showing strict specificity for the 5-position but not for any other position of the anthocyanin molecule. However, the 5-AT expressed a broader substrate specificity accepting both delphinidin- and cyanidin-3,5-diglucoside which seems to be a common feature among acyltransferases. The 5-aromatic acyltransferase has been exclusively located to the cytosol of the outer epidermal cells of petals being temporally regulated during flower expression in accordance with other genes involved in anthocyanin biosynthesis.
3. UDP-α-D-glucose + delphinidin 3-O-glucosyl-5-O-caffeoylglucoside => H+ + albireodelphin + UDP (EC 2.4.1.298)
   enzyme: anthocyanin 3'-glucosyltransferase [Gentiana triflora], encoded by 3'GT; activated by Al3+, Co2+; inhibited by UDP (competitive); evidence: PMID 12857844. Note: The cDNA encoding anthocyanin 3'-O-glucosyltransferase (3'GT) was isolated from petals of Gentiana triflora. The enzyme was recombinant expressed in E. coli and its molecular function confirmed. In addition the enzyme was expressed in Petunia. The Petunia transformants accumulated the expected delphinidin 3,5,3'-triglucoside but did not show a noticeable color change compared with the wild type. The 3'GT only accepted substrates with 3',4',5'-hydroxylation pattern including delphinidin 3-O-glucoyl-5-O-caffeoylglucoside indicating the existence of an metabolic net for the formation of gentiodelphin with regard to acylation and glucosylation succession. However, delphinidin 3,5-diglucoside was the preferred substrate in comparison to delphinidin 3-O-glucoyl-5-O-caffeoylglucoside (51% relative activity). The overall structure of the anthocyanin was important for the acceptance as a substrate since delphinidin and delphinidin 3-glucoside were only poor substrates in vitro possibly not being used at all in vivo. That finding signifies that the glucosylation pattern of delphinidin follows the order 3-O, 5-O, 3'-O-glucosylation. The enzyme was highly specific for UDP-glucose as donor and was competitively inhibited by UDP (Ki = 760 uM). The 3'GT was mostly expressed during flower development in petals (but not in fully opened flowers).
4. UDP-α-D-glucose + delphinidin 3,5-di-O-β-D-glucoside => H+ + delphinidin 3,3',5-tri-O-β-D-glucoside + UDP (EC 2.4.1.238)
   enzyme: anthocyanin 3'-glucosyltransferase [Gentiana triflora], encoded by 3'GT; activated by Al3+, Co2+; inhibited by UDP (competitive); evidence: PMID 12857844. Note: The cDNA encoding anthocyanin 3'-O-glucosyltransferase (3'GT) was isolated from petals of Gentiana triflora. The enzyme was recombinant expressed in E. coli and its molecular function confirmed. In addition the enzyme was expressed in Petunia. The Petunia transformants accumulated the expected delphinidin 3,5,3'-triglucoside but did not show a noticeable color change compared with the wild type. The 3'GT only accepted substrates with 3',4',5'-hydroxylation pattern including delphinidin 3-O-glucoyl-5-O-caffeoylglucoside indicating the existence of an metabolic net for the formation of gentiodelphin with regard to acylation and glucosylation succession. However, delphinidin 3,5-diglucoside was the preferred substrate in comparison to delphinidin 3-O-glucoyl-5-O-caffeoylglucoside (51% relative activity). The overall structure of the anthocyanin was important for the acceptance as a substrate since delphinidin and delphinidin 3-glucoside were only poor substrates in vitro possibly not being used at all in vivo. That finding signifies that the glucosylation pattern of delphinidin follows the order 3-O, 5-O, 3'-O-glucosylation. The enzyme was highly specific for UDP-glucose as donor and was competitively inhibited by UDP (Ki = 760 uM). The 3'GT was mostly expressed during flower development in petals (but not in fully opened flowers).
   follows step 1
5. delphinidin 3,3',5-tri-O-β-D-glucoside + (E)-caffeoyl-CoA => albireodelphin + coenzyme A (EC 2.3.1)
   enzyme: anthocyanin 5-aromatic acyltransferase [Gentiana triflora], encoded by pGAT4; activated by Mn2+, Zn2+; inhibited by p-chloromercuribenzoate; evidence: PMID 9881162, 9363752. Note: The cDNA encoding the 5-aromatic acyltransferase (5-AT) has been isolated from petals of Gentiana triflora. The 5-AT attaches aromatic acyl residues such as caffeic acid and p-coumaric acid to the anthocyanin 5-O-glucoside. The molecular function of the enzyme was confirmed by heterologous expression in both E. coli and yeast. The enzyme was purified to homogeneity and characterized biochemically showing strict specificity for the 5-position but not for any other position of the anthocyanin molecule. However, the 5-AT expressed a broader substrate specificity accepting both delphinidin- and cyanidin-3,5-diglucoside which seems to be a common feature among acyltransferases. The 5-aromatic acyltransferase has been exclusively located to the cytosol of the outer epidermal cells of petals being temporally regulated during flower expression in accordance with other genes involved in anthocyanin biosynthesis.
6. albireodelphin + (E)-caffeoyl-CoA => gentiodelphin + coenzyme A (EC 2.3.1)
   no enzyme is linked to this step in the database
   follows step 3

Genes (4): PF3R4, 5GT7, pGAT4, 3'GT

Pathway name: gentiodelphin biosynthesis

Identifier: PWY-5307
Pathway class: Anthocyanin Biosynthesis
Part of: superpathway of anthocyanin biosynthesis (from delphinidin 3-O-glucoside)
Linked pathways: delphinidin-3-O-β-D-glucoside -> anthocyanin biosynthesis (delphinidin 3-O-glucoside)
Expected taxonomic range: Magnoliopsida
References: PMID 16385618, 10846752, 10066805, 9363752, 9881162, 12857844

Summary:
General background: Gentiodelphin, i.e. delphinidin 3-O-glucosyl-5-O-caffeoylglucoside-3'-O-caffeoylglucoside found in the genus Gentiana is a unusual stable anthocyanin conferring deep blue flower colors to this species. The stability of this compound has been proposed as an effect of the intramolecular stacking of acyl residues attached to the opposite sides of the A and B-ring sandwiching the corresponding anthocyanidin. The anthocyanidins are self-assembled into chiral supramolecular complexes that have been proposed to contribute to biological functions such as UV protection and specific color variations to attract insects for pollination [PMID 16385618]. Research on mono-deacyl derivatives of gentiodelphin, i.e. albireodelphin (acetylated in the A-ring 5-O-glucoside) and mono-deacylgentiodelphin (acytelated in the B-ring 3'-O-glucoside) revealed that the positioning of the caffeoyl residues is vital to stability and coloration of the anthocyanidin. The caffeoyl residue attached to the 3'-O-glucoside of the B-ring contributed more stability through intramolecular stacking and more color development to gentiodelphin than the caffeoyl residue on the A-ring [PMID 10846752]. About the pathway: The first committed step in the gentiodelphin biosynthesis is the 5-O-glucosylation of delphinidin 3-O-glucoside. The enzyme has been characterized from Perilla frutescens [PMID 10066805] but the activity of the anthocyanin 5-O-glucosyltransferase (5-GT) has also been reported (unpublished results) in crude extracts of Gentiana triflora [PMID 9363752]. The next steps that further decorate delphinidin 3,5-glucoside with caffeic acid and glucose are proposed to constitute a metabolic grid in the biosynthetic route towards gentiodelphin. Both possible routes, i.e. 3'-O-glucosylation followed by the aromatic 5-O-acylation or vice versa are displayed and thought to be present in Gentiana [PMID 9881162] [PMID 12857844]. The glucosyltransferases involved in the biosynthesis of gentiodelphin are highly position specific and follow a defined order which is the 3-O-glucosylation followed by the 5-O-glucosylation and the subsequent 3'-O-glucosylation of the delphinidin backbone [PMID 12857844]. Although the function of the anthocyanin 3'-O-glucosyltransferase characterized in Clitoria ternatea (compare ternatin C5 biosynthesis) is very similar to the 3'GT involved in the biosynthesis of gentiodelphin (this pathway) there are differences, i.e. substrate preference between those enzymes with regard to the occurrence of acyl groups in the anthocyanidin molecule. The aromatic acylation with two caffeoyl residues also exhibits strict substrate specificity. The 5-aromatic acyltransferase [PMID 9363752] [PMID 9881162] can only acylate the 5-O-glucoside but not the 3, 7 or 3' positions of anthocyanins. This enzyme has been located to the cytosol of the outer epidermal cells of petals [PMID 9881162] which coincides with the location of the 3'-O-glucosyltransferase whose activity has been only found in petals but not in sepals of Gentiana triflora [PMID 12857844]. The aromatic 3'-acyltransferase shaping the final structure of gentiodelphin has not yet been identified and remains to be characterized.
